# GLIS3
Organism: Homo sapiens
Identifier: Q8NEA6
Protein name: Zinc finger protein GLIS3

Regulation collected from pathway and interaction resources:
1. SUFU (Suppressor of fused homolog) inhibits GLIS3 [HPRD, SIGNOR, SPIKE; PMID 16189514, 21543335]
2. ITCH (E3 ubiquitin-protein ligase Itchy homolog) inhibits GLIS3 [SIGNOR; PMID 26147758]
3. hsa-miR-644a targets the mRNA of GLIS3 [miRTarBase; PMID 33520363]

Intercellular roles and location: intracellular